Curated chemical-gene interactions, Comparative Toxicogenomics Database
Organism: Mus musculus

Effects on cell and tissue processes:
- [Heroin affects fatty acid metabolic process] which results in decreased abundance of the compound, in Liver (PMID 36502556)

Compound: hexadecanedioic acid (MeSH C012346)
